Reactions with no subsystem in Philaenus spumarius (part 3 of 5)
Subsystem of Ankrah2018 - The cost of metabolic interactions in symbioses between insects and bacteria with reduced genomes spittlebug symbiosis (BioModels MODEL1806250003), a genome-scale metabolic model of Philaenus spumarius. It holds 862 reactions.

316. Phosphatidylserine syntase (n-C14:0) (SOD_PSSA140)
   L-Serine + CDP-1,2-ditetradecanoylglycerol → H+ + CMP + phosphatidylserine (ditetradecanoyl, n-C14:0)  (sodalis)

317. Phosphatidylserine decarboxylase (n-C14:0) (SOD_PSD140)
   H+ + phosphatidylserine (ditetradecanoyl, n-C14:0) → CO2 + phosphatidylethanolamine (ditetradecanoyl, n-C14:0)  (sodalis)

318. CDP-Diacylglycerol pyrophostatase (n-C14:0) (SOD_CDAPPA140)
   H2O + CDP-1,2-ditetradecanoylglycerol → 2 H+ + CMP + 1,2-ditetradecanoyl-sn-glycerol 3-phosphate  (sodalis)

319. Phosphatidate phosphatase (n-C14:0) (SOD_PAPA140)
   H2O + 1,2-ditetradecanoyl-sn-glycerol 3-phosphate → Phosphate + 1,2-Diacyl-sn-glycerol (ditetradecanoyl, n-C14:0)  (sodalis)

320. glycerol-3-phosphate acyltransferase (C14:0) (SOD_G3PAT140)
   Myristoyl-ACP (n-C14:0ACP) + Glycerol 3-phosphate → acyl carrier protein + 1-tetradecanoyl-sn-glycerol 3-phosphate  (sodalis)

321. Endotoxin Synthesis (myristoyl transferase) (SOD_EDTXS2)
   Myristoyl-ACP (n-C14:0ACP) + KDO(2)-lipid IV(A) with laurate → acyl carrier protein + KDO(2)-lipid (A)  (sodalis)

322. heptosyltransferase I (LPS core synthesis) (SOD_HEPT1)
   ADP-L-glycero-D-manno-heptose + KDO(2)-lipid (A) → H+ + ADP + heptosyl-kdo2-lipidA  (sodalis)

323. heptosyltransferase II (LPS core synthesis) (SOD_HEPT2)
   ADP-L-glycero-D-manno-heptose + heptosyl-kdo2-lipidA → H+ + ADP + heptosyl-heptosyl-kdo2-lipidA  (sodalis)

324. Endotoxin Synthesis (myristoyl transferase) (SOD_EDTXS4)
   Myristoyl-ACP (n-C14:0ACP) + KDO(2)-lipid IV(A) with palmitoleoyl → acyl carrier protein + cold adapted KDO(2)-lipid (A)  (sodalis)

325. enoyl-[acyl-carrier-protein] reductase (NADPH) (n-C14:0) (SOD_EAR140y)
   H+ + NADPH + trans-Tetradec-2-enoyl-[acyl-carrier protein] → NADP+ + Myristoyl-ACP (n-C14:0ACP)  (sodalis)

326. UDP-3-O-(3-hydroxymyristoyl)glucosamine acyltransferase (SOD_U23GAAT)
   (R)-3-Hydroxytetradecanoyl-[acyl-carrier protein] + UDP-3-O-(3-hydroxytetradecanoyl)-D-glucosamine → H+ + acyl carrier protein + UDP-2,3-bis(3-hydroxytetradecanoyl)glucosamine  (sodalis)

327. UDP-sugar hydrolase (SOD_USHD)
   H2O + UDP-2,3-bis(3-hydroxytetradecanoyl)glucosamine → 2 H+ + UMP + 2,3-Bis(3-hydroxytetradecanoyl)-beta-D-glucosaminyl 1-phosphate  (sodalis)

328. Lipid A disaccaride synthase (SOD_LPADSS)
   UDP-2,3-bis(3-hydroxytetradecanoyl)glucosamine + 2,3-Bis(3-hydroxytetradecanoyl)-beta-D-glucosaminyl 1-phosphate → H+ + UDP + Lipid A Disaccharide  (sodalis)

329. Tetraacyldisaccharide 4'kinase (SOD_TDSK)
   ATP + Lipid A Disaccharide → H+ + ADP + 2,3,2'3'-Tetrakis(beta-hydroxymyristoyl)-D-glucosaminyl-1,6-beta-D-glucosamine 1,4'-bisphosphate  (sodalis)

330. 3-deoxy-D-manno-octulosonic acid transferase (SOD_MOAT)
   CMP-3-deoxy-D-manno-octulosonate + 2,3,2'3'-Tetrakis(beta-hydroxymyristoyl)-D-glucosaminyl-1,6-beta-D-glucosamine 1,4'-bisphosphate → H+ + CMP + KDO-lipid IV(A)  (sodalis)

331. 3-deoxy-D-manno-octulosonic acid transferase (SOD_MOAT2)
   CMP-3-deoxy-D-manno-octulosonate + KDO-lipid IV(A) → H+ + CMP + KDO(2)-lipid IV(A)  (sodalis)

332. Endotoxin Synthesis (lauroyl transferase) (SOD_EDTXS1)
   Dodecanoyl-ACP (n-C12:0ACP) + KDO(2)-lipid IV(A) → acyl carrier protein + KDO(2)-lipid IV(A) with laurate  (sodalis)

333. UMP kinase (SOD_UMPK)
   ATP + UMP ⇌ ADP + UDP  (sodalis)

334. 5'-nucleotidase (UMP) (SOD_NTD2)
   H2O + UMP → Phosphate + Uridine  (sodalis)

335. uridine kinase (GTP:Uridine) (SOD_URIK2)
   GTP + Uridine → H+ + GDP + UMP  (sodalis)

336. acyl-(acyl carrier protein):phosphate acyltransferase (C12:0) (SOD_ACPPAT120)
   H+ + Phosphate + Dodecanoyl-ACP (n-C12:0ACP) → acyl carrier protein + Dodecanoly-phosphate (n-C12:0)  (sodalis)

337. acyl-phosphate:glycerol-3-phosphate acyltransferase (C12:0) (SOD_APG3PAT120)
   Glycerol 3-phosphate + Dodecanoly-phosphate (n-C12:0) → H+ + Phosphate + 1-dodecanoyl-sn-glycerol 3-phosphate  (sodalis)

338. 1-tetradecanoyl-sn-glycerol 3-phosphate O-acyltransferase (n-C12:0) (SOD_AGPAT120)
   Dodecanoyl-ACP (n-C12:0ACP) + 1-dodecanoyl-sn-glycerol 3-phosphate → acyl carrier protein + 1,2-didodecanoyl-sn-glycerol 3-phosphate  (sodalis)

339. CDP-diacylglycerol synthetase (n-C12:0) (SOD_DASYN120)
   H+ + CTP + 1,2-didodecanoyl-sn-glycerol 3-phosphate → Diphosphate + CDP-1,2-didodecanoylglycerol  (sodalis)

340. Phosphatidylglycerol synthase (n-C12:0) (SOD_PGSA120)
   Glycerol 3-phosphate + CDP-1,2-didodecanoylglycerol → H+ + CMP + Phosphatidylglycerophosphate (didodecanoyl, n-C12:0)  (sodalis)

341. phosphatidylglycerol phosphate phosphatase (n-C14:0) (SOD_PGPP120)
   H2O + Phosphatidylglycerophosphate (didodecanoyl, n-C12:0) → Phosphate + Phosphatidylglycerol (didodecanoyl, n-C12:0)  (sodalis)

342. cardiolipin synthase (periplasmic, n-C12:0) (SOD_CLPNS120pp)
   2 Phosphatidylglycerol (didodecanoyl, n-C12:0) → cardiolipin (tetradodecanoyl, n-C12:0) + Glycerol  (sodalis)

343. Phosphatidylserine syntase (n-C12:0) (SOD_PSSA120)
   L-Serine + CDP-1,2-didodecanoylglycerol → H+ + CMP + phosphatidylserine (didodecanoyl, n-C12:0)  (sodalis)

344. Phosphatidylserine decarboxylase (n-C12:0) (SOD_PSD120)
   H+ + phosphatidylserine (didodecanoyl, n-C12:0) → CO2 + phosphatidylethanolamine (didodecanoyl, n-C12:0)  (sodalis)

345. CDP-Diacylglycerol pyrophostatase (n-C12:0) (SOD_CDAPPA120)
   H2O + CDP-1,2-didodecanoylglycerol → 2 H+ + CMP + 1,2-didodecanoyl-sn-glycerol 3-phosphate  (sodalis)

346. Phosphatidate phosphatase (n-C12:0) (SOD_PAPA120)
   H2O + 1,2-didodecanoyl-sn-glycerol 3-phosphate → Phosphate + 1,2-Diacyl-sn-glycerol (didodecanoyl, n-C12:0)  (sodalis)

347. glycerol-3-phosphate acyltransferase (C12:0) (SOD_G3PAT120)
   Dodecanoyl-ACP (n-C12:0ACP) + Glycerol 3-phosphate → acyl carrier protein + 1-dodecanoyl-sn-glycerol 3-phosphate  (sodalis)

348. enoyl-[acyl-carrier-protein] reductase (NADPH) (n-C12:0) (SOD_EAR120y)
   H+ + NADPH + trans-Dodec-2-enoyl-[acyl-carrier protein] → NADP+ + Dodecanoyl-ACP (n-C12:0ACP)  (sodalis)

349. enoyl-[acyl-carrier-protein] reductase (NADPH) (n-C10:0) (SOD_EAR100y)
   H+ + NADPH + trans-Dec-2-enoyl-[acyl-carrier protein] → NADP+ + Decanoyl-ACP (n-C10:0ACP)  (sodalis)

350. trans-2-decenoyl-ACP isomerase (SOD_T2DECAI)
   trans-Dec-2-enoyl-[acyl-carrier protein] ⇌ cis-dec-3-enoyl-[acyl-carrier protein] (n-C10:1)  (sodalis)

351. 3-oxoacyl-[acyl-carrier-protein] synthase (n-C12:1) (SOD_3OAS121)
   H+ + Malonyl-[acyl-carrier protein] + cis-dec-3-enoyl-[acyl-carrier protein] (n-C10:1) → CO2 + acyl carrier protein + 3-oxo-cis-dodec-5-enoyl-[acyl-carrier protein]  (sodalis)

352. 3-oxoacyl-[acyl-carrier-protein] reductase (n-C12:1) (SOD_3OAR121)
   H+ + NADPH + 3-oxo-cis-dodec-5-enoyl-[acyl-carrier protein] → NADP+ + (R)-3-hydroxy-cis-dodec-5-enoyl-[acyl-carrier protein]  (sodalis)

353. 3-hydroxyacyl-[acyl-carrier-protein] dehydratase (n-C12:1) (SOD_3HAD121)
   (R)-3-hydroxy-cis-dodec-5-enoyl-[acyl-carrier protein] → H2O + trans-3-cis-5-dodecenoyl-[acyl-carrier protein]  (sodalis)

354. enoyl-[acyl-carrier-protein] reductase (NADH) (n-C12:1) (SOD_EAR121x)
   H+ + NADH + trans-3-cis-5-dodecenoyl-[acyl-carrier protein] → NAD+ + cis-dodec-5-enoyl-[acyl-carrier protein] (n-C12:1)  (sodalis)

355. 3-oxoacyl-[acyl-carrier-protein] synthase (n-C14:1) (SOD_3OAS141)
   H+ + Malonyl-[acyl-carrier protein] + cis-dodec-5-enoyl-[acyl-carrier protein] (n-C12:1) → CO2 + acyl carrier protein + 3-oxo-cis-myristol-7-eoyl-[acyl-carrier protein]  (sodalis)

356. 3-oxoacyl-[acyl-carrier-protein] reductase (n-C14:1) (SOD_3OAR141)
   H+ + NADPH + 3-oxo-cis-myristol-7-eoyl-[acyl-carrier protein] → NADP+ + (R)-3-hydroxy-cis-myristol-7-eoyl-[acyl-carrier protein]  (sodalis)

357. 3-hydroxyacyl-[acyl-carrier-protein] dehydratase (n-C14:1) (SOD_3HAD141)
   (R)-3-hydroxy-cis-myristol-7-eoyl-[acyl-carrier protein] → H2O + trans-3-cis-7-myristoleoyl-[acyl-carrier protein]  (sodalis)

358. enoyl-[acyl-carrier-protein] reductase (NADH) (n-C14:1) (SOD_EAR141x)
   H+ + NADH + trans-3-cis-7-myristoleoyl-[acyl-carrier protein] → NAD+ + cis-tetradec-7-enoyl-[acyl-carrier protein] (n-C14:1)  (sodalis)

359. 3-oxoacyl-[acyl-carrier-protein] synthase (n-C16:1) (SOD_3OAS161)
   H+ + Malonyl-[acyl-carrier protein] + cis-tetradec-7-enoyl-[acyl-carrier protein] (n-C14:1) → CO2 + acyl carrier protein + 3-oxo-cis-palm-9-eoyl-[acyl-carrier protein]  (sodalis)

360. 3-oxoacyl-[acyl-carrier-protein] reductase (n-C16:1) (SOD_3OAR161)
   H+ + NADPH + 3-oxo-cis-palm-9-eoyl-[acyl-carrier protein] → NADP+ + (R)-3-hydroxy-cis-palm-9-eoyl-[acyl-carrier protein]  (sodalis)

361. 3-hydroxyacyl-[acyl-carrier-protein] dehydratase (n-C16:1) (SOD_3HAD161)
   (R)-3-hydroxy-cis-palm-9-eoyl-[acyl-carrier protein] → H2O + trans-3-cis-9-palmitoleoyl-[acyl-carrier protein]  (sodalis)

362. enoyl-[acyl-carrier-protein] reductase (NADH) (n-C16:1) (SOD_EAR161x)
   H+ + NADH + trans-3-cis-9-palmitoleoyl-[acyl-carrier protein] → NAD+ + cis-hexadec-9-enoyl-[acyl-carrier protein] (n-C16:1)  (sodalis)

363. 3-oxoacyl-[acyl-carrier-protein] synthase (n-C18:1) (SOD_3OAS181)
   H+ + Malonyl-[acyl-carrier protein] + cis-hexadec-9-enoyl-[acyl-carrier protein] (n-C16:1) → CO2 + acyl carrier protein + 3-oxo-cis-vacc-11-enoyl-[acyl-carrier protein]  (sodalis)

364. 3-oxoacyl-[acyl-carrier-protein] reductase (n-C18:1) (SOD_3OAR181)
   H+ + NADPH + 3-oxo-cis-vacc-11-enoyl-[acyl-carrier protein] → NADP+ + (R)-3-hydroxy-cis-vacc-11-enoyl-[acyl-carrier protein]  (sodalis)

365. 3-hydroxyacyl-[acyl-carrier-protein] dehydratase (n-C18:1) (SOD_3HAD181)
   (R)-3-hydroxy-cis-vacc-11-enoyl-[acyl-carrier protein] → H2O + trans-3-cis-11-vacceoyl-[acyl-carrier protein]  (sodalis)

366. enoyl-[acyl-carrier-protein] reductase (NADH) (n-C18:1) (SOD_EAR181x)
   H+ + NADH + trans-3-cis-11-vacceoyl-[acyl-carrier protein] → NAD+ + cis-octadec-11-enoyl-[acyl-carrier protein] (n-C18:1)  (sodalis)

367. acyl-(acyl carrier protein):phosphate acyltransferase (C18:1) (SOD_ACPPAT181)
   H+ + Phosphate + cis-octadec-11-enoyl-[acyl-carrier protein] (n-C18:1) → acyl carrier protein + Octadecanoyl-phosphate (n-C18:1)  (sodalis)

368. acyl-phosphate:glycerol-3-phosphate acyltransferase (C18:1) (SOD_APG3PAT181)
   Glycerol 3-phosphate + Octadecanoyl-phosphate (n-C18:1) → H+ + Phosphate + 1-octadec-11-enoyl-sn-glycerol 3-phosphate  (sodalis)

369. 1-octadec-7-enoyl-sn-glycerol 3-phosphate O-acyltransferase (n-C18:1) (SOD_AGPAT181)
   cis-octadec-11-enoyl-[acyl-carrier protein] (n-C18:1) + 1-octadec-11-enoyl-sn-glycerol 3-phosphate → acyl carrier protein + 1,2-dioctadec-11-enoyl-sn-glycerol 3-phosphate  (sodalis)

370. CDP-diacylglycerol synthetase (n-C18:1) (SOD_DASYN181)
   H+ + CTP + 1,2-dioctadec-11-enoyl-sn-glycerol 3-phosphate → Diphosphate + CDP-1,2-dioctadec-11-enoylglycerol  (sodalis)

371. Phosphatidylglycerol synthase (n-C18:1) (SOD_PGSA181)
   Glycerol 3-phosphate + CDP-1,2-dioctadec-11-enoylglycerol → H+ + CMP + Phosphatidylglycerophosphate (dioctadec-11-enoyl, n-C18:1)  (sodalis)

372. phosphatidylglycerol phosphate phosphatase (n-C18:1) (SOD_PGPP181)
   H2O + Phosphatidylglycerophosphate (dioctadec-11-enoyl, n-C18:1) → Phosphate + Phosphatidylglycerol (dioctadec-11-enoyl, n-C18:1)  (sodalis)

373. cardiolipin synthase (periplasmic, n-C18:1) (SOD_CLPNS181pp)
   2 Phosphatidylglycerol (dioctadec-11-enoyl, n-C18:1) → Glycerol + cardiolipin (tetraoctadec-11-enoyl, n-C18:1)  (sodalis)

374. Phosphatidylserine syntase (n-C18:1) (SOD_PSSA181)
   L-Serine + CDP-1,2-dioctadec-11-enoylglycerol → H+ + CMP + phosphatidylserine (dioctadec-11-enoyl, n-C18:1)  (sodalis)

375. Phosphatidylserine decarboxylase (n-C18:1) (SOD_PSD181)
   H+ + phosphatidylserine (dioctadec-11-enoyl, n-C18:1) → CO2 + phosphatidylethanolamine (dioctadec-11-enoyl, n-C18:1)  (sodalis)

376. CDP-Diacylglycerol pyrophostatase (n-C18:1) (SOD_CDAPPA181)
   H2O + CDP-1,2-dioctadec-11-enoylglycerol → 2 H+ + CMP + 1,2-dioctadec-11-enoyl-sn-glycerol 3-phosphate  (sodalis)

377. Phosphatidate phosphatase (n-C18:1) (SOD_PAPA181)
   H2O + 1,2-dioctadec-11-enoyl-sn-glycerol 3-phosphate → Phosphate + 1,2-Diacyl-sn-glycerol (dioctadec-11-enoyl, n-C18:1)  (sodalis)

378. glycerol-3-phosphate acyltransferase (C18:1) (SOD_G3PAT181)
   cis-octadec-11-enoyl-[acyl-carrier protein] (n-C18:1) + Glycerol 3-phosphate → acyl carrier protein + 1-octadec-11-enoyl-sn-glycerol 3-phosphate  (sodalis)

379. enoyl-[acyl-carrier-protein] reductase (NADPH) (n-C18:1) (SOD_EAR181y)
   H+ + NADPH + trans-3-cis-11-vacceoyl-[acyl-carrier protein] → NADP+ + cis-octadec-11-enoyl-[acyl-carrier protein] (n-C18:1)  (sodalis)

380. acyl-(acyl carrier protein):phosphate acyltransferase (C16:1) (SOD_ACPPAT161)
   H+ + Phosphate + cis-hexadec-9-enoyl-[acyl-carrier protein] (n-C16:1) → acyl carrier protein + Hexadecanoyl-phosphate (n-C16:1)  (sodalis)

381. acyl-phosphate:glycerol-3-phosphate acyltransferase (C16:1) (SOD_APG3PAT161)
   Glycerol 3-phosphate + Hexadecanoyl-phosphate (n-C16:1) → H+ + Phosphate + 1-hexadec-9-enoyl-sn-glycerol 3-phosphate  (sodalis)

382. 1-hexadec-7-enoyl-sn-glycerol 3-phosphate O-acyltransferase (n-C16:1) (SOD_AGPAT161)
   cis-hexadec-9-enoyl-[acyl-carrier protein] (n-C16:1) + 1-hexadec-9-enoyl-sn-glycerol 3-phosphate → acyl carrier protein + 1,2-dihexadec-9-enoyl-sn-glycerol 3-phosphate  (sodalis)

383. CDP-diacylglycerol synthetase (n-C16:1) (SOD_DASYN161)
   H+ + CTP + 1,2-dihexadec-9-enoyl-sn-glycerol 3-phosphate → Diphosphate + CDP-1,2-dihexadec-9-enoylglycerol  (sodalis)

384. Phosphatidylglycerol synthase (n-C16:1) (SOD_PGSA161)
   Glycerol 3-phosphate + CDP-1,2-dihexadec-9-enoylglycerol → H+ + CMP + Phosphatidylglycerophosphate (dihexadec-9-enoyl, n-C16:1)  (sodalis)

385. phosphatidylglycerol phosphate phosphatase (n-C16:1) (SOD_PGPP161)
   H2O + Phosphatidylglycerophosphate (dihexadec-9-enoyl, n-C16:1) → Phosphate + Phosphatidylglycerol (dihexadec-9-enoyl, n-C16:1)  (sodalis)

386. cardiolipin synthase (periplasmic, n-C16:1) (SOD_CLPNS161pp)
   2 Phosphatidylglycerol (dihexadec-9-enoyl, n-C16:1) → Glycerol + cardiolipin (tetrahexadec-9-enoyl, n-C16:1)  (sodalis)

387. Phosphatidylserine syntase (n-C16:1) (SOD_PSSA161)
   L-Serine + CDP-1,2-dihexadec-9-enoylglycerol → H+ + CMP + phosphatidylserine (dihexadec-9-enoyl, n-C16:1)  (sodalis)

388. Phosphatidylserine decarboxylase (n-C16:1) (SOD_PSD161)
   H+ + phosphatidylserine (dihexadec-9-enoyl, n-C16:1) → CO2 + phosphatidylethanolamine (dihexadec-9enoyl, n-C16:1)  (sodalis)

389. CDP-Diacylglycerol pyrophostatase (n-C16:1) (SOD_CDAPPA161)
   H2O + CDP-1,2-dihexadec-9-enoylglycerol → 2 H+ + CMP + 1,2-dihexadec-9-enoyl-sn-glycerol 3-phosphate  (sodalis)

390. Phosphatidate phosphatase (n-C16:1) (SOD_PAPA161)
   H2O + 1,2-dihexadec-9-enoyl-sn-glycerol 3-phosphate → Phosphate + 1,2-Diacyl-sn-glycerol (dihexadec-9-enoyl, n-C16:1)  (sodalis)

391. glycerol-3-phosphate acyltransferase (C16:1) (SOD_G3PAT161)
   cis-hexadec-9-enoyl-[acyl-carrier protein] (n-C16:1) + Glycerol 3-phosphate → acyl carrier protein + 1-hexadec-9-enoyl-sn-glycerol 3-phosphate  (sodalis)

392. enoyl-[acyl-carrier-protein] reductase (NADPH) (n-C16:1) (SOD_EAR161y)
   H+ + NADPH + trans-3-cis-9-palmitoleoyl-[acyl-carrier protein] → NADP+ + cis-hexadec-9-enoyl-[acyl-carrier protein] (n-C16:1)  (sodalis)

393. acyl-(acyl carrier protein):phosphate acyltransferase (C14:1) (SOD_ACPPAT141)
   H+ + Phosphate + cis-tetradec-7-enoyl-[acyl-carrier protein] (n-C14:1) → acyl carrier protein + Tetradecanoyl-phosphate (n-C14:1)  (sodalis)

394. acyl-phosphate:glycerol-3-phosphate acyltransferase (C14:1) (SOD_APG3PAT141)
   Glycerol 3-phosphate + Tetradecanoyl-phosphate (n-C14:1) → H+ + Phosphate + 1-tetradec-7-enoyl-sn-glycerol 3-phosphate  (sodalis)

395. 1-tetradec-7-enoyl-sn-glycerol 3-phosphate O-acyltransferase (n-C14:1) (SOD_AGPAT141)
   cis-tetradec-7-enoyl-[acyl-carrier protein] (n-C14:1) + 1-tetradec-7-enoyl-sn-glycerol 3-phosphate → acyl carrier protein + 1,2-ditetradec-7-enoyl-sn-glycerol 3-phosphate  (sodalis)

396. CDP-diacylglycerol synthetase (n-C14:1) (SOD_DASYN141)
   H+ + CTP + 1,2-ditetradec-7-enoyl-sn-glycerol 3-phosphate → Diphosphate + CDP-1,2-ditetradec-7-enoylglycerol  (sodalis)

397. Phosphatidylglycerol synthase (n-C14:1) (SOD_PGSA141)
   Glycerol 3-phosphate + CDP-1,2-ditetradec-7-enoylglycerol → H+ + CMP + Phosphatidylglycerophosphate (ditetradec-7-enoyl, n-C14:1)  (sodalis)

398. phosphatidylglycerol phosphate phosphatase (n-C14:1) (SOD_PGPP141)
   H2O + Phosphatidylglycerophosphate (ditetradec-7-enoyl, n-C14:1) → Phosphate + Phosphatidylglycerol (ditetradec-7-enoyl, n-C14:1)  (sodalis)

399. cardiolipin synthase (periplasmic, n-C14:1) (SOD_CLPNS141pp)
   2 Phosphatidylglycerol (ditetradec-7-enoyl, n-C14:1) → Glycerol + cardiolipin (tetratetradec-7-enoyl, n-C14:1)  (sodalis)

400. Phosphatidylserine syntase (n-C14:1) (SOD_PSSA141)
   L-Serine + CDP-1,2-ditetradec-7-enoylglycerol → H+ + CMP + phosphatidylserine (ditetradec-7-enoyl, n-C14:1)  (sodalis)

401. Phosphatidylserine decarboxylase (n-C14:1) (SOD_PSD141)
   H+ + phosphatidylserine (ditetradec-7-enoyl, n-C14:1) → CO2 + phosphatidylethanolamine (ditetradec-7-enoyl, n-C14:1)  (sodalis)

402. CDP-Diacylglycerol pyrophostatase (n-C14:1) (SOD_CDAPPA141)
   H2O + CDP-1,2-ditetradec-7-enoylglycerol → 2 H+ + CMP + 1,2-ditetradec-7-enoyl-sn-glycerol 3-phosphate  (sodalis)

403. Phosphatidate phosphatase (n-C14:1) (SOD_PAPA141)
   H2O + 1,2-ditetradec-7-enoyl-sn-glycerol 3-phosphate → Phosphate + 1,2-Diacyl-sn-glycerol (ditetradec-7-enoyl, n-C14:1)  (sodalis)

404. glycerol-3-phosphate acyltransferase (C14:1) (SOD_G3PAT141)
   cis-tetradec-7-enoyl-[acyl-carrier protein] (n-C14:1) + Glycerol 3-phosphate → acyl carrier protein + 1-tetradec-7-enoyl-sn-glycerol 3-phosphate  (sodalis)

405. enoyl-[acyl-carrier-protein] reductase (NADPH) (n-C14:1) (SOD_EAR141y)
   H+ + NADPH + trans-3-cis-7-myristoleoyl-[acyl-carrier protein] → NADP+ + cis-tetradec-7-enoyl-[acyl-carrier protein] (n-C14:1)  (sodalis)

406. enoyl-[acyl-carrier-protein] reductase (NADPH) (n-C12:1) (SOD_EAR121y)
   H+ + NADPH + trans-3-cis-5-dodecenoyl-[acyl-carrier protein] → NADP+ + cis-dodec-5-enoyl-[acyl-carrier protein] (n-C12:1)  (sodalis)

407. Lipoyl(octanoyl) transferase (SOD_LIPOCT)
   H+ + Octanoyl-ACP (n-C8:0ACP) → acyl carrier protein + octanoate (protein bound)  (sodalis)

408. enoyl-[acyl-carrier-protein] reductase (NADPH) (n-C8:0) (SOD_EAR80y)
   H+ + NADPH + trans-Oct-2-enoyl-[acyl-carrier protein] → NADP+ + Octanoyl-ACP (n-C8:0ACP)  (sodalis)

409. enoyl-[acyl-carrier-protein] reductase (NADPH) (n-C6:0) (SOD_EAR60y)
   H+ + NADPH + trans-Hex-2-enoyl-[acyl-carrier protein] → NADP+ + Hexanoyl-ACP (n-C6:0ACP)  (sodalis)

410. enoyl-[acyl-carrier-protein] reductase (NADPH) (n-C4:0) (SOD_EAR40y)
   H+ + NADPH + But-2-enoyl-[acyl-carrier protein] → NADP+ + Butyryl-ACP (n-C4:0ACP)  (sodalis)

411. 3-Oxo-pimeloyl-[ACP] methyl ester reductase (SOD_OPMEACPR)
   H+ + NADPH + 3-Oxo-pimeloyl-[acyl-carrier protein] methyl ester → NADP+ + 3-Hydroxypimeloyl-[acyl-carrier protein] methyl ester  (sodalis)

412. 3-Oxo-pimeloyl-[ACP] methyl ester dehydratase (SOD_OPMEACPD)
   3-Hydroxypimeloyl-[acyl-carrier protein] methyl ester → H2O + Enoylpimeloyl-[acyl-carrier protein] methyl ester  (sodalis)

413. Enoylpimeloyl-[ACP] methyl ester reductase (SOD_EPMEACPR)
   H+ + NADPH + Enoylpimeloyl-[acyl-carrier protein] methyl ester → NADP+ + Pimeloyl-[acyl-carrier protein] methyl ester  (sodalis)

414. Pimeloyl-[ACP] methyl ester esterase (SOD_PMEACPE)
   H2O + Pimeloyl-[acyl-carrier protein] methyl ester → Methanol + Pimeloyl-[acyl-carrier protein]  (sodalis)

415. beta-ketoacyl-ACP synthase (2) (SOD_KAS15)
   H+ + Acetyl-CoA + Malonyl-[acyl-carrier protein] → CoA + CO2 + Acetoacetyl-ACP  (sodalis)

416. Malonyl-ACP decarboxylase (SOD_MACPD)
   H+ + Malonyl-[acyl-carrier protein] → CO2 + Acetyl-ACP  (sodalis)

417. UDP-3-O-acetylglucosamine deacetylase (SOD_UHGADA)
   H2O + UDP-3-O-(3-hydroxytetradecanoyl)-N-acetylglucosamine → Acetate + UDP-3-O-(3-hydroxytetradecanoyl)-D-glucosamine  (sodalis)

418. UDP-N-acetylglucosamine:undecaprenylphosphate N-acetylglucosamine -1-phosphate transferase (SOD_ACGAMT)
   Undecaprenyl phosphate + UDP-N-acetyl-D-glucosamine → UMP + Undecaprenyl diphospho N-acetyl-glucosamine  (sodalis)

419. acetyl-CoA carboxylase (SOD_ACCOAC)
   ATP + Bicarbonate + Acetyl-CoA → H+ + ADP + Phosphate + Malonyl-CoA  (sodalis)

420. 1-deoxy-D-xylulose 5-phosphate synthase (SOD_DXPS)
   H+ + Pyruvate + Glyceraldehyde 3-phosphate → CO2 + 1-deoxy-D-xylulose 5-phosphate  (sodalis)

421. Pyridoxine 5'-phosphate synthase (SOD_PDX5PS)
   NAD+ + O-Phospho-4-hydroxy-L-threonine + 1-deoxy-D-xylulose 5-phosphate → 2 H2O + H+ + NADH + Phosphate + CO2 + Pyridoxine 5'-phosphate  (sodalis)

422. pyridoxine 5'-phosphate oxidase (SOD_PDX5POi)
   O2 + Pyridoxine 5'-phosphate → Hydrogen peroxide + Pyridoxal 5'-phosphate  (sodalis)

423. Pyridoxal 5-phosphate phosphatase (SOD_PYDXPP)
   H2O + Pyridoxal 5'-phosphate → Phosphate + Pyridoxal  (sodalis)

424. D-alanine transaminase (SOD_ALATA_D2)
   D-Alanine + Pyridoxal 5'-phosphate → Pyruvate + Pyridoxamine 5'-phosphate  (sodalis)

425. pyridoxamine 5'-phosphate oxidase (SOD_PYAM5PO)
   H2O + O2 + Pyridoxamine 5'-phosphate → Ammonium + Hydrogen peroxide + Pyridoxal 5'-phosphate  (sodalis)

426. thiazole phosphate synthesis (SOD_THZPSN3)
   H+ + NADPH + ATP + 1-deoxy-D-xylulose 5-phosphate + IscS with bound sulfur + dehydroglycine → 2 H2O + NADP+ + AMP + Diphosphate + CO2 + IscS sulfur acceptor protein + 4-Methyl-5-(2-phosphoethyl)-thiazole  (sodalis)

427. ISC Cysteine desulfuration (SOD_ICYSDS)
   L-Cysteine + IscS sulfur acceptor protein → L-Alanine + IscS with bound sulfur  (sodalis)

428. 1-deoxy-D-xylulose reductoisomerase (SOD_DXPRIi)
   H+ + NADPH + 1-deoxy-D-xylulose 5-phosphate → NADP+ + 2-C-methyl-D-erythritol 4-phosphate  (sodalis)

429. 2-C-methyl-D-erythritol 4-phosphate cytidylyltransferase (SOD_MEPCT)
   H+ + CTP + 2-C-methyl-D-erythritol 4-phosphate → Diphosphate + 4-(cytidine 5'-diphospho)-2-C-methyl-D-erythritol  (sodalis)

430. 4-(cytidine 5'-diphospho)-2-C-methyl-D-erythritol kinase (SOD_CDPMEK)
   ATP + 4-(cytidine 5'-diphospho)-2-C-methyl-D-erythritol → H+ + ADP + 2-phospho-4-(cytidine 5'-diphospho)-2-C-methyl-D-erythritol  (sodalis)

431. 2-C-methyl-D-erythritol 2,4-cyclodiphosphate synthase (SOD_MECDPS)
   2-phospho-4-(cytidine 5'-diphospho)-2-C-methyl-D-erythritol → CMP + 2-C-methyl-D-erythritol 2,4-cyclodiphosphate  (sodalis)

432. 2C-methyl-D-erythritol 2,4 cyclodiphosphate dehydratase (SOD_MECDPDH5)
   H+ + 2-C-methyl-D-erythritol 2,4-cyclodiphosphate + 2 Flavodoxin reduced → H2O + 2 flavodoxin semi oxidized + 1-hydroxy-2-methyl-2-(E)-butenyl 4-diphosphate  (sodalis)

433. flavodoxin reductase (NADPH) (SOD_FLDR2)
   NADPH + 2 flavodoxin semi oxidized → H+ + NADP+ + 2 Flavodoxin reduced  (sodalis)

434. 1-hydroxy-2-methyl-2-(E)-butenyl 4-diphosphate reductase (dmpp) (SOD_DMPPS)
   H+ + NADH + 1-hydroxy-2-methyl-2-(E)-butenyl 4-diphosphate → H2O + NAD+ + Dimethylallyl diphosphate  (sodalis)

435. isopentenyl-diphosphate D-isomerase (SOD_IPDDI)
   Isopentenyl diphosphate ⇌ Dimethylallyl diphosphate  (sodalis)

436. dimethylallyltranstransferase (SOD_DMATT)
   Isopentenyl diphosphate + Dimethylallyl diphosphate → Diphosphate + Geranyl diphosphate  (sodalis)

437. geranyltranstransferase (SOD_GRTT)
   Isopentenyl diphosphate + Geranyl diphosphate → Diphosphate + Farnesyl diphosphate  (sodalis)

438. Octaprenyl pyrophosphate synthase (SOD_OCTDPS)
   Farnesyl diphosphate + 5 Isopentenyl diphosphate → 5 Diphosphate + all-trans-Octaprenyl diphosphate  (sodalis)

439. Hydroxybenzoate octaprenyltransferase (SOD_HBZOPT)
   4-Hydroxybenzoate + all-trans-Octaprenyl diphosphate → Diphosphate + 3-Octaprenyl-4-hydroxybenzoate  (sodalis)

440. Octaprenyl-hydroxybenzoate decarboxylase (SOD_OPHBDC)
   H+ + 3-Octaprenyl-4-hydroxybenzoate → CO2 + 2-Octaprenylphenol  (sodalis)

441. 2-Octaprenylphenol hydroxylase (SOD_OPHHX)
   0.5 O2 + 2-Octaprenylphenol → 2-Octaprenyl-6-hydroxyphenol  (sodalis)

442. 2-octaprenyl-6-hydroxyphenol methylase (SOD_OHPHM)
   S-Adenosyl-L-methionine + 2-Octaprenyl-6-hydroxyphenol → H+ + S-Adenosyl-L-homocysteine + 2-Octaprenyl-6-methoxyphenol  (sodalis)

443. 2-octaprenyl-6-methoxyphenol hydroxylase (SOD_OMPHHX)
   0.5 O2 + 2-Octaprenyl-6-methoxyphenol → 2-Octaprenyl-6-methoxy-1,4-benzoquinol  (sodalis)

444. 2-Octaprenyl-6-methoxy-benzoquinol methylase (SOD_OMBZLM)
   S-Adenosyl-L-methionine + 2-Octaprenyl-6-methoxy-1,4-benzoquinol → H+ + S-Adenosyl-L-homocysteine + 2-Octaprenyl-3-methyl-6-methoxy- 1,4-benzoquinol  (sodalis)

445. 2-Octaprenyl-3-methyl-6-methoxy-1,4-benzoquinol hydroxylase (SOD_OMMBLHX)
   0.5 O2 + 2-Octaprenyl-3-methyl-6-methoxy- 1,4-benzoquinol → 2-Octaprenyl-3-methyl-5-hydroxy-6-methoxy-1,4-benzoquinol  (sodalis)

446. 3-Dimethylubiquinonol 3-methyltransferase (SOD_DMQMT)
   S-Adenosyl-L-methionine + 2-Octaprenyl-3-methyl-5-hydroxy-6-methoxy-1,4-benzoquinol → H+ + S-Adenosyl-L-homocysteine + Ubiquinol-8  (sodalis)

447. Undecaprenyl diphosphate synthase (SOD_UDCPDPS)
   Farnesyl diphosphate + 8 Isopentenyl diphosphate → 8 Diphosphate + Undecaprenyl diphosphate  (sodalis)

448. undecaprenyl-diphosphatase (SOD_UDCPDP)
   H2O + Undecaprenyl diphosphate → H+ + Phosphate + Undecaprenyl phosphate  (sodalis)

449. 1-hydroxy-2-methyl-2-(E)-butenyl 4-diphosphate reductase (ipdp) (SOD_IPDPS)
   H+ + NADH + 1-hydroxy-2-methyl-2-(E)-butenyl 4-diphosphate → H2O + NAD+ + Isopentenyl diphosphate  (sodalis)

450. 4-amino-4-deoxychorismate synthase (SOD_ADCS)
   L-Glutamine + chorismate → L-Glutamate + 4-amino-4-deoxychorismate  (sodalis)

451. 4-aminobenzoate synthase (SOD_ADCL)
   4-amino-4-deoxychorismate → H+ + Pyruvate + 4-Aminobenzoate  (sodalis)

452. dihydropteroate synthase (SOD_DHPS2)
   4-Aminobenzoate + 6-hydroxymethyl-dihydropterin pyrophosphate → Diphosphate + Dihydropteroate  (sodalis)

453. Chorismate pyruvate lyase (SOD_CHRPL)
   chorismate → Pyruvate + 4-Hydroxybenzoate  (sodalis)

454. Erythrose 4-phosphate dehydrogenase (SOD_E4PD)
   H2O + NAD+ + D-Erythrose 4-phosphate ⇌ 2 H+ + NADH + 4-Phospho-D-erythronate  (sodalis)

455. Erythronate 4-phosphate (4per) dehydrogenase (SOD_PERD)
   NAD+ + 4-Phospho-D-erythronate ⇌ H+ + NADH + 2-Oxo-3-hydroxy-4-phosphobutanoate  (sodalis)

456. transketolase (SOD_TKT2)
   D-Erythrose 4-phosphate + D-Xylulose 5-phosphate ⇌ Glyceraldehyde 3-phosphate + D-Fructose 6-phosphate  (sodalis)

457. phosphofructokinase (SOD_PFK)
   ATP + D-Fructose 6-phosphate → H+ + ADP + D-Fructose 1,6-bisphosphate  (sodalis)

458. fructose-bisphosphatase (SOD_FBP)
   H2O + D-Fructose 1,6-bisphosphate → Phosphate + D-Fructose 6-phosphate  (sodalis)

459. mannose-6-phosphate isomerase (SOD_MAN6PI)
   D-Fructose 6-phosphate ⇌ D-Mannose 6-phosphate  (sodalis)

460. phosphomannomutase (SOD_PMANM)
   D-Mannose 6-phosphate ⇌ D-Mannose 1-phosphate  (sodalis)

461. mannose-1-phosphate guanylyltransferase (GDP) (SOD_MAN1PT2)
   H+ + GDP + D-Mannose 1-phosphate → Phosphate + GDP-D-mannose  (sodalis)

462. GDP-D-mannose dehydratase (SOD_GMAND)
   GDP-D-mannose → H2O + GDP-4-dehydro-6-deoxy-D-mannose  (sodalis)